hemoglobinization enabled by csnk2b (D.rerio)
Organism: Danio rerio
Type: Gene Ontology causal activity model

Activities:
1. activity of csnk2b [mutant phenotype: PMID 37022795]
   is causally upstream of or within erythrocyte differentiation [mutant phenotype: PMID 37022795]

Gene products: csnk2b